CA3 (Homo sapiens): relations recorded in Comparative Toxicogenomics Database
Gene-to-gene relations here were derived automatically, often by joining two papers through a shared chemical. They need not mean that one gene acts on the other.

CA3 changes the state of SOD1 [PMID 17826101, 19243126].
CA3 has its expression controlled by NOG [PMID 27188386].
CA3 has its state changed by ABCC1 [PMID 12018890, 23052202, 26598702]; AQP9 [PMID 15336539, 16968895, 19100828, 23563754, 25953102, 26598702]; CSF3 [PMID 22940758, 26598702]; CYP2C19 [PMID 20443640, 24350712, 27464947]; CYP3A4 [PMID 20443640, 27464947]; CYP3A5 [PMID 20443640, 27464947]; CYP3A7 [PMID 20443640, 27464947]; SLC22A3 [PMID 17826101, 28597291]; SLC2A1 [PMID 17064664, 26598702].
CA3 is affected by 5-Hydroxythalidomide; Arsenic Trioxide [PMID 26598702]; Mercury [PMID 16823088]; Methazolamide; N-Nitrosopyrrolidine [PMID 32234424]; O-methyleugenol [PMID 32234424]; acetazolamide; acrylamide [PMID 32763439]; aflatoxin B1 [PMID 27153756]; all-trans-retinoic acid [PMID 21934132]; benzo[a]pyrene [PMID 17690111, 22316170, 23892563, 27901495, 32234424]; benzo[b]fluoranthene [PMID 17690111]; bis(2-ethylhexyl) phthalate [PMID 31163220]; bisphenol A [PMID 25181051, 27685785]; brinzolamide; cadmium atom [PMID 35301059]; cadmium dichloride [PMID 26220685]; celecoxib; clothianidin [PMID 31626844]; cyclosporin A [PMID 27989131]; deltamethrin [PMID 23892563]; dibenz[a,h]anthracene [PMID 17690111]; dibenzo[a,l]pyrene [PMID 17690111]; diclofenamide; dorsomorphin [PMID 27188386].
CA3 is affected by dorzolamide hydrochloride; ethoxzolamide; fonofos [PMID 22847954]; hydroquinone [PMID 31256213]; parathion [PMID 22847954]; permethrin [PMID 37047231]; prontosil; rotenone [PMID 29955902]; saccharin; silicon dioxide [PMID 23806026]; sodium arsenite [PMID 34032870]; sulpiride; terbufos [PMID 22847954]; topiramate; trichostatin A [PMID 24935251, 26272509, 27188386]; valdecoxib; valproic acid [PMID 23179753, 24383497, 25979313, 26272509, 27188386, 28001369 and 1 more]; vorinostat [PMID 26272509, 27188386]; zonisamide.